EGFR (HGNC:3236)
GO-CAM causal activity model. Organism: Homo sapiens.
Gene products: EGFR

Activities:
1. activity of EGFR [direct assay: PMID 9890893]
   is causally upstream of or within epidermal growth factor receptor signaling pathway [direct assay: PMID 9890893]

2. activity of EGFR [direct assay: PMID 11336639]
   is causally upstream of or within ERBB2-EGFR signaling pathway [direct assay: PMID 11336639]

3. protein tyrosine kinase activity, enabled by EGFR [direct assay: PMID 2472218]

4. epidermal growth factor receptor activity, enabled by EGFR [direct assay: PMID 11336639]
Other statements:
- EGFR
- EGFR (located in plasma membrane) [direct assay: PMID 11336639]
- epidermal growth factor receptor activity
- plasma membrane